Enzyme: 9beta-pimara-7,15-diene oxidase
EC 1.14.14.111
Class: Oxidoreductases > Acting on paired donors, with incorporation or reduction of molecular oxygen > With reduced flavin or flavoprotein as one donor, and incorporation of one atom of oxygen into the other donor
Systematic name: 9beta-pimara-7,15-diene,[reduced NADPH---hemoprotein reductase]:oxygen 19-oxidoreductase
Also called: CYP99A3; 9beta-pimara-7,15-diene monooxygenase

[Reaction]
9beta-pimara-7,15-diene + 3 O2 + 3 [reduced NADPH---hemoprotein reductase] = 9beta-pimara-7,15-dien-19-oate + 3 [oxidized NADPH---hemoprotein reductase] + 4 H2O (overall reaction)
(1a) 9beta-pimara-7,15-diene + O2 + [reduced NADPH---hemoprotein reductase] = 9beta-pimara-7,15-dien-19-ol + [oxidized NADPH---hemoprotein reductase] + H2O
(1b) 9beta-pimara-7,15-dien-19-ol + O2 + [reduced NADPH---hemoprotein reductase] = 9beta-pimara-7,15-dien-19-al + [oxidized NADPH---hemoprotein reductase] + 2 H2O
(1c) 9beta-pimara-7,15-dien-19-al + O2 + [reduced NADPH---hemoprotein reductase] = 9beta-pimara-7,15-dien-19-oate + [oxidized NADPH---hemoprotein reductase] + H2O

[Reactions in KEGG]
Stemod-13(17)-ene + 3 Oxygen + 3 [Reduced NADPH---hemoprotein reductase] <=> syn-Stemoden-19-oate + 3 [Oxidized NADPH---hemoprotein reductase] + 4 H2O (R09921)
9beta-Pimara-7,15-diene + 3 Oxygen + 3 [Reduced NADPH---hemoprotein reductase] <=> 9beta-Pimara-7,15-dien-19-oate + 3 [Oxidized NADPH---hemoprotein reductase] + 4 H2O (R09865)
9beta-Pimara-7,15-diene + Oxygen + [Reduced NADPH---hemoprotein reductase] <=> 9beta-Pimara-7,15-dien-19-ol + [Oxidized NADPH---hemoprotein reductase] + H2O (R09862)
9beta-Pimara-7,15-dien-19-ol + Oxygen + [Reduced NADPH---hemoprotein reductase] <=> 9beta-Pimara-7,15-dien-19-al + [Oxidized NADPH---hemoprotein reductase] + 2 H2O (R09863)
9beta-Pimara-7,15-dien-19-al + Oxygen + [Reduced NADPH---hemoprotein reductase] <=> 9beta-Pimara-7,15-dien-19-oate + [Oxidized NADPH---hemoprotein reductase] + H2O (R09864)

[Substrates]
9beta-pimara-7,15-diene; O2; [reduced NADPH---hemoprotein reductase]; 9beta-pimara-7,15-dien-19-ol; 9beta-pimara-7,15-dien-19-al

[Products]
9beta-pimara-7,15-dien-19-oate; [oxidized NADPH---hemoprotein reductase]; H2O; 9beta-pimara-7,15-dien-19-ol; 9beta-pimara-7,15-dien-19-al

[Pathways]
Diterpenoid biosynthesis (map00904)
Biosynthesis of secondary metabolites (map01110)

[Comment]
A cytochrome P-450 (heme-thiolate) protein. The enzyme from rice (Oryza sativa) is involved in the biosynthesis of the phytoalexin momilactone. It also acts similarly on 9beta-stemod-13(17)-ene.

[Orthologs]
9beta-pimara-7,15-diene oxidase (CYP99A2_3, K16085)

[History]
EC 1.14.14.111 created 2012 as EC 1.14.13.144, transferred 2018 to EC 1.14.14.111

[References]
Wang Q et al. CYP99A3: functional identification of a diterpene oxidase from the momilactone biosynthetic gene cluster in rice. Plant J 65:87-95 (2011) PMID:21175892
